Arabidopsis thaliana: enzymatic reactions outside pathways, EC 1.19

Source: AraCyc

Reactions:
- an oxidized flavodoxin + NADPH + H+ => a reduced flavodoxin + NADP+ (EC 1.19.1.a; FLAVONADPREDUCT-RXN)
   enzyme: ferredoxin-NADP+-oxidoreductase, encoded by AT5G66190.1, AT1G20020.1; evidence: experimental, PMID 17335513
